Pathway: D-ribose degradation
Organism: Exiguobacterium artemiae (strain DSM 17290 / CCUG 55495 / CIP 109462 / JCM 13490 / 255-15) (Exiguobacterium sibiricum)

Class: Carbohydrate metabolism

Sub-pathway: D-ribose 5-phosphate from beta-D-ribopyranose
Step 1 of 2: D-ribose pyranase, gene rbsD (Exig_2386), UniProt B1YL34, EC 5.4.99.62
  beta-D-ribopyranose = beta-D-ribofuranose [RHEA:25432]
  Location: Cytoplasm
  Evidence for the pathway: by sequence model
